Reaction catalysed:
- Fe-coproporphyrin III + 2 H2O2 + 2 H(+) = heme b + 2 CO2 + 4 H2O
Rhea reactions: Fe-coproporphyrin III + 2 H2O2 + 2 H(+) = heme b + 2 CO2 + 4 H2O (RHEA:56516)
Cofactors recorded on its proteins: Fe-coproporphyrin III (58)
Pathways recorded on its proteins:
- Porphyrin-containing compound metabolism; protoheme biosynthesis (58)

Swiss-Prot proteins (58 in 58 organisms):
- Bacillus anthracis: chdC (Q81JR3)
- Bacillus anthracis (strain A0248): chdC (C3P2E9)
- Bacillus anthracis (strain CDC 684 / NRRL 3495): chdC (C3LFR7)
- Bacillus cereus (strain 03BB102): chdC (C1EQ58)
- Bacillus cereus (strain AH187): chdC (B7HYE9)
- Bacillus cereus (strain AH820): chdC (B7JHL3)
- Bacillus cereus (strain ATCC 10987 / NRS 248): chdC (Q72X61)
- Bacillus cereus (strain ATCC 14579 / DSM 31 / CCUG 7414 / JCM 2152 / NBRC 15305 / NCIMB 9373 / NCTC 2599 / NRRL B-3711): chdC (Q814N7)
- Bacillus cereus (strain B4264): chdC (B7HG50)
- Bacillus cereus (strain G9842): chdC (B7IRR8)
- Bacillus cereus (strain Q1): chdC (B9IS21)
- Bacillus cereus (strain ZK / E33L): chdC (Q630L2)
- Bacillus cytotoxicus (strain DSM 22905 / CIP 110041 / 391-98 / NVH 391-98): chdC (A7GVD5)
- Bacillus licheniformis (strain ATCC 14580 / DSM 13 / JCM 2505 / CCUG 7422 / NBRC 12200 / NCIMB 9375 / NCTC 10341 / NRRL NRS-1264 / Gibson 46): chdC (Q65DQ3)
- Bacillus mycoides (strain KBAB4) (Bacillus weihenstephanensis): chdC (A9VSI0)
- Bacillus subtilis (strain 168): chdC (P39645)
- Bacillus thuringiensis (strain Al Hakam): chdC (A0RLH0)
- Bacillus thuringiensis subsp. konkukian (strain 97-27): chdC (Q6HAP7)
- Bacillus velezensis (strain DSM 23117 / BGSC 10A6 / LMG 26770 / FZB42) (Bacillus amyloliquefaciens subsp. plantarum): chdC (A7Z9Y9)
- Cutibacterium acnes (strain DSM 16379 / KPA171202) (Propionibacterium acnes): PPA0308 (P0DTW0)
- Geobacillus kaustophilus (strain HTA426): chdC (Q5KUD5)
- Geobacillus sp. (strain WCH70): chdC (C5D9S7)
- Geobacillus stearothermophilus (strain DSM 13240 / CIP 106956 / 10): chdC (A0A0K2H9D8)
- Geobacillus thermodenitrificans (strain NG80-2): chdC (A4ITP5)
- Halalkalibacterium halodurans (strain ATCC BAA-125 / DSM 18197 / FERM 7344 / JCM 9153 / C-125) (Bacillus halodurans): chdC (Q9K6A4)
- Listeria innocua serovar 6a (strain ATCC BAA-680 / CLIP 11262): chdC (Q929Q6)
- Listeria monocytogenes serotype 4a (strain HCC23): chdC (B8DH02)
- Listeria monocytogenes serotype 4b (strain CLIP80459): chdC (C1KX66)
- Listeria monocytogenes serotype 4b (strain F2365): chdC (Q71XQ0)
- Listeria monocytogenes serovar 1/2a (strain ATCC BAA-679 / EGD-e): chdC (Q8Y5F1)
- Listeria welshimeri serovar 6b (strain ATCC 35897 / DSM 20650 / CCUG 15529 / CIP 8149 / NCTC 11857 / SLCC 5334 / V8): chdC (A0AKL8)
- Mycobacterium tuberculosis (strain ATCC 25618 / H37Rv): chdC (P9WL45)
- Mycobacterium tuberculosis (strain CDC 1551 / Oshkosh): chdC (P9WL44)
- Mycolicibacterium smegmatis (strain ATCC 700084 / mc(2)155) (Mycobacterium smegmatis): chdC (A0QW25)
- Oceanobacillus iheyensis (strain DSM 14371 / CIP 107618 / JCM 11309 / KCTC 3954 / HTE831): chdC (Q8EM37)
- Shouchella clausii (strain KSM-K16) (Alkalihalobacillus clausii): chdC (Q5WB17)
- Staphylococcus aureus (strain COL): chdC (Q5HI89)
- Staphylococcus aureus (strain JH1): chdC (A6TZ65)
- Staphylococcus aureus (strain JH9): chdC (A5IQE1)
- Staphylococcus aureus (strain MRSA252): chdC (Q6GJ81)
- Staphylococcus aureus (strain MSSA476): chdC (Q6GBP9)
- Staphylococcus aureus (strain MW2): chdC (Q8NXW5)
- Staphylococcus aureus (strain Mu3 / ATCC 700698): chdC (A7WZ30)
- Staphylococcus aureus (strain Mu50 / ATCC 700699): chdC (Q99W24)
- Staphylococcus aureus (strain N315): chdC (Q7A759)
- Staphylococcus aureus (strain NCTC 8325 / PS 47): chdC (Q2G0J1)
- Staphylococcus aureus (strain Newman): chdC (A6QEP0)
- Staphylococcus aureus (strain USA300 / TCH1516): chdC (A8YZT4)
- Staphylococcus aureus (strain USA300): chdC (Q2FJ56)
- Staphylococcus aureus (strain bovine RF122 / ET3-1): chdC (Q2YS77)
- Staphylococcus carnosus (strain TM300): chdC (B9DKR5)
- Staphylococcus epidermidis (strain ATCC 12228 / FDA PCI 1200): chdC (Q8CTQ2)
- Staphylococcus epidermidis (strain ATCC 35984 / DSM 28319 / BCRC 17069 / CCUG 31568 / BM 3577 / RP62A): chdC (Q5HRF8)
- Staphylococcus haemolyticus (strain JCSC1435): chdC (Q4L3R3)
- Staphylococcus saprophyticus subsp. saprophyticus (strain ATCC 15305 / DSM 20229 / NCIMB 8711 / NCTC 7292 / S-41): chdC (Q49VE0)
- Streptomyces coelicolor (strain ATCC BAA-471 / A3(2) / M145): chdC (O69830)
- Thermus thermophilus (strain ATCC 27634 / DSM 579 / HB8): chdC (Q5SHL6)
- Thermus thermophilus (strain ATCC BAA-163 / DSM 7039 / HB27): chdC (Q72HY0)

This is EC 1.3.98.5, hydrogen peroxide-dependent heme synthase.
Other names: coproheme III oxidative decarboxylase
Class: Oxidoreductases (EC 1.-.-.-) > Acting on the CH-CH group of donors (EC 1.3.-.-) > With other, known, acceptors (EC 1.3.98.-)
Comments:
- The enzyme participates in a heme biosynthesis pathway found in Gram-positive bacteria.
- The initial decarboxylation step is fast and yields the three-propanoate harderoheme isomer III.
- The second decarboxylation is much slower, cf. EC 1.3.98.6.
